Enzyme: Deleted entry
EC 3.4.21.24
Class: Hydrolases > Acting on peptide bonds (peptidases) > Serine endopeptidases

Comment
  Deleted entry: red cell neutral endopeptidase

History
  EC 3.4.21.24 created 1978, deleted 1992
